sigM to yhdK operon
Bacillus subtilis 168, SubtiWiki

Genes in order:
1. sigM (BSU_09520): RNA polymerase ECF-type sigma factor SigM
2. yhdL (BSU_09510): anti-SigM protein
3. yhdK (BSU_09500): anti-SigM protein

Sigma factor: sigA, sigM
